Kinetic measurements of one enzymatic reaction
Enterococcus faecalis: kanamycin kinase (EC 2.7.1.95), aphA (P0A3Y5). Source: Broad spectrum aminoglycoside phosphotransferase type III from Enterococcus: overexpression, purification, and substrate specificity (PMID 8204627).
  forward direction; rate law Substrate inhibition; recombinant; pH 7.5, 37 °C; Ki(Ribostamycin sulfate) 0.00173 ± 0.00066 M, concentration(Ribostamycin sulfate) 0 to 0.0025 M, kcat 1.89 ± 0.1 s^-1, concentration(unknown compound) 0.035 mg/ml, concentration(ATP) 0.001 M, Km(Ribostamycin sulfate) 9.3e-06 ± 1.8e-06 M, kcat/Km(Ribostamycin sulfate) 2.03e+05 M^-1 s^-1

Reaction: ATP + Ribostamycin sulfate <-> ADP + Ribostamycin 3'-phosphate (SABIO-RK)
MetaNetX Reaction: MNXR144328